A logical model

Compartments: cytosol

Species
- FANCD1N: symbol S_1; initial 0; levels 0-1. *FANCD1N is a downstream FA/BRCA pathway mutant cell
- BRCA1: symbol S_2; initial 0; levels 0-1. BRCA1 protein UniProt AccessionID: Q3B891
- ATM: symbol S_3; initial 0; levels 0-1. Ataxia Telangiectasia Mutated UniProt ID: Q13315 Gene Name: ATM Gene ID: 472
- FANCD2I: symbol S_4; initial 0; levels 0-1
- PCNATLS: symbol S_5; initial 0; levels 0-1. Proliferation cell nuclear antigen (PCNA), translesion synthesis (TLS) PCNA (human) UniProt AccessionID: P12004
- HRR: symbol S_6; initial 0; levels 0-1. *Homologous recombination repair
- DNAPK: symbol S_7; initial 0; levels 0-1. DNA-activated protein kinase
- MRN: symbol S_8; initial 0; levels 0-1. *MRN exonuclease *MRN acts only in absence of FA/BRCA and NHEJ pathways
- NHEJ: symbol S_9; initial 0; levels 0-1. DNA End Joining Repair protein For more info: http://www.ncbi.nlm.nih.gov/mesh/?term=nhej
- KU: symbol S_10; initial 0; levels 0-1. KU70 an NHEJ protein
- FANCM: symbol S_11; initial 0; levels 0-1. *FANCM/FAAp24 protein complex
- CHK2: symbol S_12; initial 0; levels 0-1. Checkpoint 2 kinase (human) UniProt AccessionID: O96017 for more info: http://www.ncbi.nlm.nih.
- H2AX: symbol S_13; initial 0; levels 0-1. H2AX histone
- DSB: symbol S_14; initial 0; levels 0-1. *Double-strand breaks
- CHKREC: symbol S_15; initial 0; levels 0-1. Checkpoint Recovery Process
- ssDNARPA: symbol S_16; initial 0; levels 0-1. Single strand DNA Replication Protein A
- FAcore: symbol S_17; initial 0; levels 0-1. Fanconi Anemia core complex
- USP1: symbol S_18; initial 0; levels 0-1
- FANCJBRCA1: symbol S_19; initial 0; levels 0-1. FANCJBRCA1 protein
- XPF: symbol S_20; initial 0; levels 0-1
- MUS81: symbol S_21; initial 0; levels 0-1. * (MUS81/EME1) a heterodimer with 3' endonuclease activity
- CHK1: symbol S_22; initial 0; levels 0-1. Checkpoint Kinase 1- an effector kinase UniProt AccessionID: O14757 for more info:
- p53: symbol S_23; initial 0; levels 0-1. Tumor protein p53[Homo sapiens(human)]
- ADD: symbol S_24; initial 0; levels 0-1. *DNA adducts
- ICL: symbol S_25; initial 0; levels 0-1. Interstrand cross links
- RAD51: symbol S_26; initial 0; levels 0-1. *RAD51 is a downstream FA/BRCA pathway mutant cell
- ATR: symbol S_27; initial 0; levels 0-1. *Ataxia Telangiectasia and Rad3-Related checkpoint protein *ATR phosphorylates multiple FA/BRCA and FA/BRCA-associated proteins
- FAN1: symbol S_28; initial 0; levels 0-1. * 5 ' endonuclease

Logical rules
- FANCD1N: level 1 if S_16 = 1 and S_2 = 1 or S_4 = 1 and S_16 = 1 and not (S_15 = 1); otherwise 0
   inputs: BRCA1 (activates), CHKREC (inhibits), ssDNARPA (activates), FANCD2I (activates)
   ssDNARPA and either BRCA1 or FANCD2I positively regulate FAND1N [1, 2, 3, 4]. CHKREC negatively regulates FANCD1N [1, 2, 3, 4].
- BRCA1: level 1 if S_14 = 1 and (S_3 = 1 or S_12 = 1 or S_27 = 1) and not (S_15 = 1); otherwise 0
   inputs: ATM (activates), CHK2 (activates), DSB (activates), ATR (activates), CHKREC (inhibits)
   DSB in conjunction with either ATM or CHK2 or ATR positively regulates BRCA1 [1, 2, 3, 4, 5]. CHKREC negatively regulates BRCA1 [1].
- ATM: level 1 if S_14 = 1 and not (S_15 = 1) or S_27 = 1 and not (S_15 = 1); otherwise 0
   inputs: DSB (activates), ATR (activates), CHKREC (inhibits)
   ATR positively regulates ATM [1, 2, 3]. DSB positively regulates ATM [1, 2, 3]. CHKREC negatively regulates ATM [1, 2, 3].
- FANCD2I: level 1 if S_17 = 1 and (S_3 = 1 or S_27 = 1 or S_14 = 1 and S_13 = 1) and not (S_18 = 1); otherwise 0
   inputs: ATM (activates), FAcore (activates), DSB (activates), ATR (activates), H2AX (activates), USP1 (inhibits)
   FAcore in conjunction with either ATM or ATR positively regulates FANCD2I [1, 2, 7, 8, 9]. DSB in conjunction with H2AX positively regulates FANCD2I [1, 7, 8 9]. USP1 negatively regulates FANCD2I [1, 3, 4, 5, 6, 7, 8, 9].
- PCNATLS: level 1 if S_17 = 1 and S_24 = 1 and not (S_28 = 1 or S_18 = 1) or S_24 = 1 and not (S_28 = 1 or S_18 = 1); otherwise 0
   inputs: FAcore (activates), FAN1 (inhibits), ADD (activates), USP1 (inhibits)
   ADD positively regulates PCNATLS [1, 2, 3, 4]. ADD in conjunction with FAcore positively regulates PCNATLS [1, 2, 3, 4, 5]. FAN1 in conjunction with USP1 negatively regulates PCNATLS [1, 2, 3].
- HRR: level 1 if S_14 = 1 and S_2 = 1 and S_1 = 1 and S_26 = 1 and not (S_15 = 1); otherwise 0
   inputs: BRCA1 (activates), FANCD1N (activates), DSB (activates), RAD51 (activates), CHKREC (inhibits)
   BRCA1 in conjunction with DSB and RAD51 and FANCD1N positively regulates HRR [1, 2, 3, 4, 5]. CHKREC negatively regulates HRR [1].
- DNAPK: level 1 if S_14 = 1 and S_10 = 1 and not (S_15 = 1); otherwise 0
   inputs: DSB (activates), KU (activates), CHKREC (inhibits)
   DSB in conjunction with KU positively regulate DNAPK [1, 2, 3, 4]. CHKREC negatively regulates DNAPK [1].
- MRN: level 1 if S_14 = 1 and S_3 = 1 and not (S_26 = 1 or S_10 = 1 and S_4 = 1 or S_15 = 1); otherwise 0
   inputs: ATM (activates), DSB (activates), KU (inhibits), RAD51 (inhibits), CHKREC (inhibits), FANCD2I (activates)
   ATM in conjunction with DSB positively regulate MRN [1, 2, 3]. CHKRECand RAD51 independently negatively regulate MRN [1]. , FACND2I and KU in conjunction negatively regulate MRN [1].
- NHEJ: level 1 if S_10 = 1 and S_7 = 1 and S_14 = 1 and not (S_3 = 1 and S_27 = 1) or S_20 = 1 and S_7 = 1 and S_14 = 1 and not (S_19 = 1 and S_16 = 1 or S_15 = 1); otherwise 0
   inputs: ATM (inhibits), DNAPK (activates), DSB (activates), ATR (activates), KU (activates), CHKREC (inhibits), FANCJBRCA1 (inhibits), ssDNARPA (activates), XPF (activates)
   DSB, DNAPK, and KU in conjunction positively regulate NHEJ [1, 2]. DSB, DNAPK, and XPF in conjunction positively regulate NHEJ [1, 2]. ATM and ATR in conjunction negatively regulate NHEJ in the presence of DSB, DNAPK, AND KU [1]. FANCJBRCA1 and ssDNARPA in conjunction negatively regulate NHEJ in the presence of DSB, DNAPK, and XPF [1]. CHKREC negatively regulates NHEJ in the presence of DSB, DNAPK, and XPF [1].
- KU: level 1 if S_14 = 1 and not (S_15 = 1 or S_8 = 1 or S_4 = 1); otherwise 0
   inputs: MRN (inhibits), DSB (activates), CHKREC (inhibits), FANCD2I (inhibits)
   DSB activates KU, whereas CHREC, FANCD2I, or MRN inhibit KU.
- FANCM: level 1 if S_25 = 1 and not (S_15 = 1); otherwise 0
   inputs: ICL (activates), CHKREC (inhibits)
   ICL positively regulates FANCM [1, 2, 3]. CHKREC negatively regulates FANCM [1, 2, 3].
- CHK2: level 1 if S_3 = 1 and not (S_15 = 1) or S_7 = 1 and not (S_15 = 1) or S_27 = 1 and not (S_15 = 1); otherwise 0
   inputs: ATM (activates), DNAPK (activates), ATR (activates), CHKREC (inhibits)
   ATM positively regulates CHK2 [1, 2, 3, 4]. ATR positively regulates CHK2 [1, 2, 3, 4]. DNAPK positively regulates CHK2 [1, 2, 3, 4]. CHKREC negatively regulates CHK2 [1, 2, 3, 4].
- H2AX: level 1 if S_14 = 1 and (S_3 = 1 or S_7 = 1 or S_27 = 1) and not (S_15 = 1); otherwise 0
   inputs: ATM (activates), DNAPK (activates), DSB (activates), ATR (activates), CHKREC (inhibits)
   DSB and either ATM or ATR or DNAPK activates H2AX [1, 2, 3, 4]. CHKREC negatively regulates H2AX [1, 2]
- DSB: level 1 if S_20 = 1 and not (S_6 = 1 or S_9 = 1) or S_14 = 1 and not (S_6 = 1 or S_9 = 1) or S_28 = 1 and not (S_6 = 1 or S_9 = 1); otherwise 0
   inputs: NHEJ (inhibits), HRR (inhibits), DSB (activates), FAN1 (activates), XPF (activates)
   DSB positively regulates DSB [1, 2, 3, 4]. FAN1 positively regulates DSB [1, 2, 3, 4]. XPF positively regulates DSB [1, 2, 3, 4]. HRR negatively regulates DSB [1, 2, 3, 4]. NHEJ negatively regulates DSB [1, 2, 3, 4].
- CHKREC: level 1 if S_5 = 1 and not (S_14 = 1) or S_9 = 1 and not (S_14 = 1) or S_6 = 1 and not (S_14 = 1) or not (S_9 = 1 or S_25 = 1 or S_5 = 1 or S_6 = 1 or S_14 = 1 or S_15 = 1 or S_24 = 1); otherwise 0
   inputs: NHEJ (activates), ICL (inhibits), PCNATLS (activates), HRR (activates), DSB (inhibits), CHKREC (inhibits), ADD (inhibits)
   PCNATLS or NHEJ or HRR in combination with the absence of DSB will activate CHKREC (Inferred interaction) [1]. CHKREC inactivates itself [1]. DSB negatively regulates CHKREC [1, 2, 3, 4]. ADD negatively regulates CHKREC [1]. ICL negatively regulates CHKREC [1].
- ssDNARPA: level 1 if S_14 = 1 and (S_19 = 1 and S_4 = 1 or S_8 = 1) and not (S_10 = 1 or S_26 = 1); otherwise 0
   inputs: MRN (activates), DSB (activates), KU (inhibits), RAD51 (inhibits), FANCJBRCA1 (activates), FANCD2I (activates)
   DSB with the combination of FANCD2I and FANCJBRCA1 will activate ssDNARPA [1, 2]. DSB in conjunction with MRN will positively regulate ssDNARPA [1, 2]. KU in conjunction with RAD51 positively regulates ssDNARPA [1, 2].
- FAcore: level 1 if S_11 = 1 and (S_3 = 1 or S_27 = 1) and not (S_15 = 1); otherwise 0
   inputs: ATM (activates), FANCM (activates), ATR (activates), CHKREC (inhibits)
   FANCM in conjunction with either ATM or ATR [1, 3, 4, 5]. CHKREC negatively regulates FAcore [1, 2, 3, 4, 5].
- USP1: level 1 if S_1 = 1 and S_4 = 1 and not (S_11 = 1) or S_5 = 1 and not (S_11 = 1); otherwise 0
   inputs: FANCM (inhibits), FANCD1N (activates), PCNATLS (activates), FANCD2I (activates)
- FANCJBRCA1: level 1 if S_16 = 1 and (S_3 = 1 or S_27 = 1) or S_25 = 1 and (S_3 = 1 or S_27 = 1); otherwise 0
   inputs: ATM (activates), ICL (activates), ATR (activates), ssDNARPA (activates)
   Either ATM or ATR act in conjunction with either ICL or ssDNARPA to activate FANCJBRCA1 [1, 2, 3].
- XPF: level 1 if S_23 = 1 and S_21 = 1 and not (S_17 = 1 and S_28 = 1 and S_4 = 1) or S_21 = 1 and not (S_11 = 1); otherwise 0
   inputs: FANCM (inhibits), p53 (activates), MUS81 (activates), FAcore (inhibits), FAN1 (activates), FANCD2I (activates)
- MUS81: level 1 if S_25 = 1; otherwise 0
   inputs: ICL (activates)
   *ICL positively regulates MUS81 [1, 2]
- CHK1: level 1 if S_3 = 1 and not (S_15 = 1) or S_7 = 1 and not (S_15 = 1) or S_27 = 1 and not (S_15 = 1); otherwise 0
   inputs: ATM (activates), DNAPK (activates), ATR (activates), CHKREC (inhibits)
   ATM positively regulates CHK1 [1, 2, 3]. ATR positively regulates CHK1 [1, 2, 3]. DNAPK positively regulates CHK1 [1, 2, 3]. CHKREC negatively regulates CHK1 [1, 2, 3].
- p53: level 1 if S_3 = 1 and S_12 = 1 and not (S_15 = 1) or S_27 = 1 and S_22 = 1 and not (S_15 = 1) or S_7 = 1 and not (S_15 = 1); otherwise 0
   inputs: ATM (activates), CHK2 (activates), DNAPK (activates), ATR (activates), CHKREC (inhibits), CHK1 (activates)
- ADD: level 1 if S_24 = 1 and not (S_5 = 1) or S_21 = 1 and (S_28 = 1 or S_20 = 1) and not (S_5 = 1); otherwise 0
   inputs: PCNATLS (inhibits), MUS81 (activates), FAN1 (activates), ADD (activates), XPF (activates)
   ADD positively regulates ADD [1, 2, 3, 4]. MUS81 in conjunction with either FAN1 or XPF positively regulates ADD {[1] [2] [3] [4]} PCNATLS inhibits ADD [1, 2, 3, 4]
- ICL: level 1 if S_25 = 1 and not (S_14 = 1); otherwise 0
   inputs: ICL (activates), DSB (inhibits)
   ICL can activate itself, and DSB is a dominant negative regulator.
- RAD51: level 1 if S_16 = 1 and S_1 = 1 and not (S_15 = 1); otherwise 0
   inputs: FANCD1N (activates), CHKREC (inhibits), ssDNARPA (activates)
   FANCD1N in conjunction with ssDNARPA positively regulate RAD51 [1, 2, 3, 4]. CHKREC negatively regulates RAD51 [1].
- ATR: level 1 if S_11 = 1 and not (S_15 = 1) or S_3 = 1 and not (S_15 = 1) or S_16 = 1 and not (S_15 = 1); otherwise 0
   inputs: ATM (activates), FANCM (activates), CHKREC (inhibits), ssDNARPA (activates)
   ATM positively regulates ATR [1, 2, 3, 4]. FANCM positively regulates ATR [1, 2, 3, 4]. ssDNARPA positively regulates ATR [1, 2, 3, 4]. CHKREC negatively regulates ATR [1].
- FAN1: level 1 if S_21 = 1 and S_4 = 1; otherwise 0
   inputs: MUS81 (activates), FANCD2I (activates)
   MUS81 and FANCD2I in conjunction positively regulate FAN1 [1, 2, 3].

This is FA BRCA pathway (SBML model, repository sybila/biodivine-boolean-models).

Publication: PMID 22267503

MOTIVATION: Fanconi anemia (FA) is a chromosomal instability syndrome originated by inherited mutations that impair the Fanconi Anemia/Breast Cancer (FA/BRCA) pathway, which is committed to the repair of DNA interstrand cross-links (ICLs). The disease displays increased spontaneous chromosomal aberrations and hypersensitivity to agents that create DNA interstrand cross-links. In spite of DNA damage, FA/BRCA-deficient cells are able to progress throughout the cell cycle, probably due to the activity of alternative DNA repair pathways, or due to defects in the checkpoints that monitor DNA integrity. RESULTS: We propose a Boolean network model of the FA/BRCA pathway, Checkpoint proteins and some alternative DNA repair pathways. To our knowledge, this is the largest network model incorporating a DNA repair pathway. Our model is able to simulate the ICL repair process mediated by the FA/BRCA pathway, the activation of Checkpoint proteins observed by recurrent DNA damage, as well as the repair of DNA double-strand breaks and DNA adducts. We generated a series of simulations for mutants, some of which have never been reported and thus constitute predictions about the function of the FA/BRCA pathway. Finally, our model suggests alternative DNA repair pathways that become active whenever the FA/BRCA pathway is defective.